Type: synthetic organic

Targets:
- M1 receptor [CHRM1] (agonist; pKd 8.7; human; PMID 24863257)
- M2 receptor [CHRM2] (agonist; pKd 10.1; human; PMID 24863257)
- M3 receptor [CHRM3] (agonist; pKd 8.4; human; PMID 24863257)
- M4 receptor [CHRM4] (agonist; pKd 10.1; human; PMID 24863257)
- M5 receptor [CHRM5] (agonist; pKd 8.3; human; PMID 24863257)

Ligand: [3H]iperoxo